Copine-5 (gene CPNE5, UniProt Q9HCH3, HMDBP07623, locus 6p21.1); also called Copine V

Organism: Homo sapiens
Specific function: May function in membrane trafficking. Exhibits calcium- dependent phospholipid binding properties
Domains: C2 (PF00168), Copine (PF07002)

Associated metabolites:
Calcium

References:
PMID 14574404, PMID 18669648, PMID 10997877